MNXR145935: Penicillin Amidase

Reaction: penicillin G + H2O = 6-aminopenicillanate + 2-phenylacetate
Mass and charge balanced.
Compounds:
- penicillin G (MNXM1812; chebi:51354), C16H17N2O4S, charge -1, SMILES CC1(C)S[C@@H]2[C@H](NC(=O)CC3=CC=CC=C3)C(=O)N2[C@H]1C(=O)[O-]
- H2O (WATER; mnx:WATER), H2O, charge 0, SMILES [H]O[H]
- 6-aminopenicillanate (MNXM2495; chebi:57869), C8H12N2O3S, charge 0, SMILES CC1(C)S[C@@H]2[C@H]([NH3+])C(=O)N2[C@H]1C(=O)[O-]
- 2-phenylacetate (MNXM737265; chebi:18401), C8H7O2, charge -1, SMILES O=C([O-])CC1=CC=CC=C1
EC numbers: 3.5.1.11 (penicillin amidase)

The same reaction in each source database:
- BiGG PENAM (Penicillin Amidase): 6 Aminopenicillanic acid C8H12N2O3S + Phenylacetic acid = H2O H2O + Penicillin G C16H18N2O4S
- BiGG PENAM_1 (PENAM 1): H+ + 6 Aminopenicillanic acid C8H12N2O3S + Phenylacetic acid = H2O H2O + Penicillin G C16H18N2O4S
- KEGG R04103 (penicillin amidohydrolase): Penicillin G + H2O <=> 6-Aminopenicillanate + Phenylacetic acid
- MetaCyc RXN-17099: penicillin G + H2O => 6-aminopenicillanate + phenylacetate
- ModelSEED rxn39443 (Penicillin amidohydrolase): H2O + Penicillin G = 6-Aminopenicillanate + Phenylacetic acid
